A compound

[Properties]
* Formula: C25H43NO10
* Exact mass: 517.2887
* Mol weight: 517.6096

The compound described above: Mycalamide B
KEGG compound C17009

[Cross-references]
* CAS: 124512-46-5
* PubChem: 96023492
* ChEBI: 80858
* NIKKAJI: J276.644B
